Text mining of the figure suggests these Homo sapiens genes: PDCD1, CXCL1, DACH1, FOXP3, CD4, ADO
Text mining of the figure suggests these Mus musculus genes: Pdcd1, Cxcl1, Dach1, Foxp3, Hif1a, Cd4, Ado, Tme

Caption: Metformin and its role in the modulation of cancer immunity.
Paper: New Insight into the Effects of Metformin on Diabetic Retinopathy, Aging and Cancer: Nonapoptotic Cell Death, Immunosuppression, and Effects beyond the AMPK Pathway. Sheng-Kai Hsu, et al. Int J Mol Sci. 2021 Sep;22(17):9453. PMC8430477, F7
Pathway figure: New Insight into the Effects of Metformin on Diabetic Retinopathy, Aging and Cancer: Nonapoptotic Cell Death, Immunosuppression, and Effects beyond the AMPK Pathway
